EC 3.5.2.5: allantoinase

Class: Hydrolases (EC 3.-.-.-) > Acting on carbon-nitrogen bonds, other than peptide bonds (EC 3.5.-.-) > In cyclic amides (EC 3.5.2.-)
Reaction catalysed:
- (S)-allantoin + H2O = allantoate + H(+)
Rhea reactions: (S)-allantoin + H2O = allantoate + H(+) (RHEA:17029)
Cofactors recorded on its proteins: Zn(2+) (50), Ni(2+) (1), Co(2+) (1), Mn(2+) (1)
Pathways recorded on its proteins:
- Nitrogen metabolism; (S)-allantoin degradation; allantoate from (S)-allantoin (50)

Swiss-Prot proteins (50 in 49 organisms):
- Aquarana catesbeiana (American bullfrog) (Rana catesbeiana): ALN (P40757)
- Arabidopsis thaliana (Mouse-ear cress): ALN (Q94AP0)
- Bacillus licheniformis (strain ATCC 14580 / DSM 13 / JCM 2505 / CCUG 7422 / NBRC 12200 / NCIMB 9375 / NCTC 10341 / NRRL NRS-1264 / Gibson 46): allB (Q65LN0)
- Bacillus subtilis (strain 168): allB (O32137)
- Bacillus velezensis (strain DSM 23117 / BGSC 10A6 / LMG 26770 / FZB42) (Bacillus amyloliquefaciens subsp. plantarum): allB (A7Z8F5)
- Deinococcus geothermalis (strain DSM 11300 / CIP 105573 / AG-3a): allB (Q1J391)
- Deinococcus radiodurans (strain ATCC 13939 / DSM 20539 / JCM 16871 / CCUG 27074 / LMG 4051 / NBRC 15346 / NCIMB 9279 / VKM B-1422 / R1): allB (Q9RV76)
- Desulfitobacterium hafniense (strain DSM 10664 / DCB-2): allB (B8G120)
- Desulfitobacterium hafniense (strain Y51): allB (Q24PT9)
- Dictyostelium discoideum (Social amoeba): allB1 (Q54SV3), allB2 (Q55C91)
- Enterococcus faecalis (strain ATCC 700802 / V583): allB (Q82ZQ1)
- Escherichia coli (strain 55989 / EAEC): allB (B7L7D8)
- Escherichia coli (strain ATCC 8739 / DSM 1576 / NBRC 3972 / NCIMB 8545 / WDCM 00012 / Crooks): allB (B1IZ89)
- Escherichia coli (strain K12 / DH10B): allB (B1XGB0)
- Escherichia coli (strain K12 / MC4100 / BW2952): allB (C4ZUW1)
- Escherichia coli (strain K12): allB (P77671)
- Escherichia coli (strain SE11): allB (B6I0G2)
- Escherichia coli (strain SMS-3-5 / SECEC): allB (B1LKD0)
- Escherichia coli (strain UTI89 / UPEC): allB (Q1RF23)
- Escherichia coli O127:H6 (strain E2348/69 / EPEC): allB (B7UKI9)
- Escherichia coli O139:H28 (strain E24377A / ETEC): allB (A7ZIR8)
- Escherichia coli O17:K52:H18 (strain UMN026 / ExPEC): allB (B7N966)
- Escherichia coli O1:K1 / APEC: allB (A1A8H7)
- Escherichia coli O45:K1 (strain S88 / ExPEC): allB (B7ME34)
- Escherichia coli O6:H1 (strain CFT073 / ATCC 700928 / UPEC): allB (Q8FK60)
- Escherichia coli O6:K15:H31 (strain 536 / UPEC): allB (Q0TKD0)
- Escherichia coli O8 (strain IAI1): allB (B7M4L5)
- Escherichia coli O81 (strain ED1a): allB (B7MQM2)
- Escherichia coli O9:H4 (strain HS): allB (A7ZXG5)
- Halalkalibacterium halodurans (strain ATCC BAA-125 / DSM 18197 / FERM 7344 / JCM 9153 / C-125) (Bacillus halodurans): allB (Q9KAH8)
- Oryza sativa subsp. japonica (Rice): ALN (B9FDB8)
- Rubrobacter xylanophilus (strain DSM 9941 / JCM 11954 / NBRC 16129 / PRD-1): allB (Q1AS71)
- Saccharomyces cerevisiae (strain ATCC 204508 / S288c) (Baker's yeast): DAL1 (P32375)
- Salmonella agona (strain SL483): allB (B5EYC3)
- Salmonella choleraesuis (strain SC-B67): allB (Q57S43)
- Salmonella dublin (strain CT_02021853): allB (B5FLN3)
- Salmonella enteritidis PT4 (strain P125109): allB (B5QUT6)
- Salmonella gallinarum (strain 287/91 / NCTC 13346): allB (B5R646)
- Salmonella heidelberg (strain SL476): allB (B4T9L5)
- Salmonella newport (strain SL254): allB (B4SXM8)
- Salmonella paratyphi A (strain AKU_12601): allB (B5BD11)
- Salmonella paratyphi A (strain ATCC 9150 / SARB42): allB (Q5PCG0)
- Salmonella paratyphi B (strain ATCC BAA-1250 / SPB7): allB (A9MW45)
- Salmonella typhi: allB (Q8XGS6)
- Salmonella typhimurium (strain LT2 / SGSC1412 / ATCC 700720): allB (Q7CR08)
- Shouchella clausii (strain KSM-K16) (Alkalihalobacillus clausii): allB (Q5WBJ6)
- Solibacter usitatus (strain Ellin6076): allB (Q02C42)
- Streptomyces avermitilis (strain ATCC 31267 / DSM 46492 / JCM 5070 / NBRC 14893 / NCIMB 12804 / NRRL 8165 / MA-4680): allB (Q82LL4)
- Streptomyces coelicolor (strain ATCC BAA-471 / A3(2) / M145): allB (Q9RKU5)
